Curated chemical-gene interactions, Comparative Toxicogenomics Database (part 16 of 110)
Organism: Homo sapiens

- [NOG protein co-treated with trichostatin A co-treated with the compound co-treated with 4-(5-benzo(1,3)dioxol-5-yl-4-pyridin-2-yl-1H-imidazol-2-yl)benzamide] results in decreased expression of CDK19 mRNA (PMID 27188386)
- [NOG protein co-treated with Valproic Acid co-treated with the compound co-treated with 4-(5-benzo(1,3)dioxol-5-yl-4-pyridin-2-yl-1H-imidazol-2-yl)benzamide] results in decreased expression of CDK19 mRNA (PMID 27188386)
- [NOG protein co-treated with p-Chloromercuribenzoic Acid co-treated with the compound co-treated with 4-(5-benzo(1,3)dioxol-5-yl-4-pyridin-2-yl-1H-imidazol-2-yl)benzamide] results in increased expression of CDK3 mRNA (PMID 27188386)
- [NOG protein co-treated with Valproic Acid co-treated with the compound co-treated with 4-(5-benzo(1,3)dioxol-5-yl-4-pyridin-2-yl-1H-imidazol-2-yl)benzamide] results in decreased expression of CDK3 mRNA (PMID 27188386)
- [NOG protein co-treated with methylmercuric chloride co-treated with the compound co-treated with 4-(5-benzo(1,3)dioxol-5-yl-4-pyridin-2-yl-1H-imidazol-2-yl)benzamide] results in increased expression of CDK5R1 mRNA (PMID 27188386)
- [NOG protein co-treated with Phenylmercuric Acetate co-treated with the compound co-treated with 4-(5-benzo(1,3)dioxol-5-yl-4-pyridin-2-yl-1H-imidazol-2-yl)benzamide] results in decreased expression of CDK5R1 mRNA (PMID 27188386)
- [NOG protein co-treated with trichostatin A co-treated with the compound co-treated with 4-(5-benzo(1,3)dioxol-5-yl-4-pyridin-2-yl-1H-imidazol-2-yl)benzamide] results in increased expression of CDK5R1 mRNA (PMID 27188386)
- [NOG protein co-treated with Vorinostat co-treated with the compound co-treated with 4-(5-benzo(1,3)dioxol-5-yl-4-pyridin-2-yl-1H-imidazol-2-yl)benzamide] results in increased expression of CDK5R1 mRNA (PMID 27188386)
- [NOG protein co-treated with mercuric bromide co-treated with the compound co-treated with 4-(5-benzo(1,3)dioxol-5-yl-4-pyridin-2-yl-1H-imidazol-2-yl)benzamide] results in increased expression of CDK6 mRNA (PMID 27188386)
- [NOG protein co-treated with Panobinostat co-treated with the compound co-treated with 4-(5-benzo(1,3)dioxol-5-yl-4-pyridin-2-yl-1H-imidazol-2-yl)benzamide] results in increased expression of CDK6 mRNA (PMID 27188386)
- [NOG protein co-treated with p-Chloromercuribenzoic Acid co-treated with the compound co-treated with 4-(5-benzo(1,3)dioxol-5-yl-4-pyridin-2-yl-1H-imidazol-2-yl)benzamide] results in increased expression of CDK6 mRNA (PMID 27188386)
- [NOG protein co-treated with Phenylmercuric Acetate co-treated with the compound co-treated with 4-(5-benzo(1,3)dioxol-5-yl-4-pyridin-2-yl-1H-imidazol-2-yl)benzamide] results in increased expression of CDK6 mRNA (PMID 27188386)
- [NOG protein co-treated with trichostatin A co-treated with the compound co-treated with 4-(5-benzo(1,3)dioxol-5-yl-4-pyridin-2-yl-1H-imidazol-2-yl)benzamide] results in increased expression of CDK6 mRNA (PMID 27188386)
- [NOG protein co-treated with Valproic Acid co-treated with the compound co-treated with 4-(5-benzo(1,3)dioxol-5-yl-4-pyridin-2-yl-1H-imidazol-2-yl)benzamide] results in increased expression of CDK6 mRNA (PMID 27188386)
- [NOG protein co-treated with Vorinostat co-treated with the compound co-treated with 4-(5-benzo(1,3)dioxol-5-yl-4-pyridin-2-yl-1H-imidazol-2-yl)benzamide] results in increased expression of CDK6 mRNA (PMID 27188386)
- [NOG protein co-treated with Phenylmercuric Acetate co-treated with the compound co-treated with 4-(5-benzo(1,3)dioxol-5-yl-4-pyridin-2-yl-1H-imidazol-2-yl)benzamide] results in decreased expression of CDK8 mRNA (PMID 27188386)
- [NOG protein co-treated with trichostatin A co-treated with the compound co-treated with 4-(5-benzo(1,3)dioxol-5-yl-4-pyridin-2-yl-1H-imidazol-2-yl)benzamide] results in decreased expression of CDK8 mRNA (PMID 27188386)
- [NOG protein co-treated with Phenylmercuric Acetate co-treated with the compound co-treated with 4-(5-benzo(1,3)dioxol-5-yl-4-pyridin-2-yl-1H-imidazol-2-yl)benzamide] results in decreased expression of CDKL1 mRNA (PMID 27188386)
- [NOG protein co-treated with Valproic Acid co-treated with the compound co-treated with 4-(5-benzo(1,3)dioxol-5-yl-4-pyridin-2-yl-1H-imidazol-2-yl)benzamide] results in decreased expression of CDKL3 mRNA (PMID 27188386)
- Caffeine inhibits the reaction [the compound results in increased expression of CDKN1A protein] (PMID 23274516)
- [NOG protein co-treated with mercuric bromide co-treated with the compound co-treated with 4-(5-benzo(1,3)dioxol-5-yl-4-pyridin-2-yl-1H-imidazol-2-yl)benzamide] results in increased expression of CDKN1A mRNA (PMID 27188386)
- [NOG protein co-treated with methylmercuric chloride co-treated with the compound co-treated with 4-(5-benzo(1,3)dioxol-5-yl-4-pyridin-2-yl-1H-imidazol-2-yl)benzamide] results in increased expression of CDKN1A mRNA (PMID 27188386)
- [NOG protein co-treated with p-Chloromercuribenzoic Acid co-treated with the compound co-treated with 4-(5-benzo(1,3)dioxol-5-yl-4-pyridin-2-yl-1H-imidazol-2-yl)benzamide] results in increased expression of CDKN1A mRNA (PMID 27188386)
- [NOG protein co-treated with Phenylmercuric Acetate co-treated with the compound co-treated with 4-(5-benzo(1,3)dioxol-5-yl-4-pyridin-2-yl-1H-imidazol-2-yl)benzamide] results in increased expression of CDKN1A mRNA (PMID 27188386)
- TP53 mutant form inhibits the reaction [the compound results in increased expression of CDKN1A protein] (PMID 23274516)
- [NOG protein co-treated with trichostatin A co-treated with the compound co-treated with 4-(5-benzo(1,3)dioxol-5-yl-4-pyridin-2-yl-1H-imidazol-2-yl)benzamide] results in increased expression of CDKN1C mRNA (PMID 27188386)
- [NOG protein co-treated with mercuric bromide co-treated with the compound co-treated with 4-(5-benzo(1,3)dioxol-5-yl-4-pyridin-2-yl-1H-imidazol-2-yl)benzamide] results in increased expression of CDKN2A mRNA (PMID 27188386)
- [NOG protein co-treated with Phenylmercuric Acetate co-treated with the compound co-treated with 4-(5-benzo(1,3)dioxol-5-yl-4-pyridin-2-yl-1H-imidazol-2-yl)benzamide] results in increased expression of CDKN2A mRNA (PMID 27188386)
- [NOG protein co-treated with Valproic Acid co-treated with the compound co-treated with 4-(5-benzo(1,3)dioxol-5-yl-4-pyridin-2-yl-1H-imidazol-2-yl)benzamide] results in decreased expression of CDKN2AIPNL mRNA (PMID 27188386)
- [NOG protein co-treated with Phenylmercuric Acetate co-treated with the compound co-treated with 4-(5-benzo(1,3)dioxol-5-yl-4-pyridin-2-yl-1H-imidazol-2-yl)benzamide] results in increased expression of CDKN2B mRNA (PMID 27188386)
- [NOG protein co-treated with Valproic Acid co-treated with the compound co-treated with 4-(5-benzo(1,3)dioxol-5-yl-4-pyridin-2-yl-1H-imidazol-2-yl)benzamide] results in increased expression of CDKN2C mRNA (PMID 27188386)
- [NOG protein co-treated with Phenylmercuric Acetate co-treated with the compound co-treated with 4-(5-benzo(1,3)dioxol-5-yl-4-pyridin-2-yl-1H-imidazol-2-yl)benzamide] results in increased expression of CDKN2D mRNA (PMID 27188386)
- [NOG protein co-treated with Panobinostat co-treated with the compound co-treated with 4-(5-benzo(1,3)dioxol-5-yl-4-pyridin-2-yl-1H-imidazol-2-yl)benzamide] results in increased expression of CDON mRNA (PMID 27188386)
- [NOG protein co-treated with Phenylmercuric Acetate co-treated with the compound co-treated with 4-(5-benzo(1,3)dioxol-5-yl-4-pyridin-2-yl-1H-imidazol-2-yl)benzamide] results in increased expression of CDON mRNA (PMID 27188386)
- [NOG protein co-treated with trichostatin A co-treated with the compound co-treated with 4-(5-benzo(1,3)dioxol-5-yl-4-pyridin-2-yl-1H-imidazol-2-yl)benzamide] results in increased expression of CDON mRNA (PMID 27188386)
- [NOG protein co-treated with Valproic Acid co-treated with the compound co-treated with 4-(5-benzo(1,3)dioxol-5-yl-4-pyridin-2-yl-1H-imidazol-2-yl)benzamide] results in increased expression of CDON mRNA (PMID 27188386)
- [NOG protein co-treated with Vorinostat co-treated with the compound co-treated with 4-(5-benzo(1,3)dioxol-5-yl-4-pyridin-2-yl-1H-imidazol-2-yl)benzamide] results in increased expression of CDON mRNA (PMID 27188386)
- [NOG protein co-treated with mercuric bromide co-treated with the compound co-treated with 4-(5-benzo(1,3)dioxol-5-yl-4-pyridin-2-yl-1H-imidazol-2-yl)benzamide] results in increased expression of CDS1 mRNA (PMID 27188386)
- [NOG protein co-treated with Phenylmercuric Acetate co-treated with the compound co-treated with 4-(5-benzo(1,3)dioxol-5-yl-4-pyridin-2-yl-1H-imidazol-2-yl)benzamide] results in increased expression of CDS1 mRNA (PMID 27188386)
- [NOG protein co-treated with trichostatin A co-treated with the compound co-treated with 4-(5-benzo(1,3)dioxol-5-yl-4-pyridin-2-yl-1H-imidazol-2-yl)benzamide] results in increased expression of CDS1 mRNA (PMID 27188386)
- [NOG protein co-treated with Valproic Acid co-treated with the compound co-treated with 4-(5-benzo(1,3)dioxol-5-yl-4-pyridin-2-yl-1H-imidazol-2-yl)benzamide] results in increased expression of CDS1 mRNA (PMID 27188386)
- [NOG protein co-treated with Phenylmercuric Acetate co-treated with the compound co-treated with 4-(5-benzo(1,3)dioxol-5-yl-4-pyridin-2-yl-1H-imidazol-2-yl)benzamide] results in decreased expression of CDT1 mRNA (PMID 27188386)
- [NOG protein co-treated with entinostat co-treated with the compound co-treated with 4-(5-benzo(1,3)dioxol-5-yl-4-pyridin-2-yl-1H-imidazol-2-yl)benzamide] results in decreased expression of CDV3 mRNA (PMID 27188386)
- [NOG protein co-treated with entinostat co-treated with the compound co-treated with 4-(5-benzo(1,3)dioxol-5-yl-4-pyridin-2-yl-1H-imidazol-2-yl)benzamide] results in increased expression of CDYL mRNA (PMID 27188386)
- [NOG protein co-treated with entinostat co-treated with the compound co-treated with 4-(5-benzo(1,3)dioxol-5-yl-4-pyridin-2-yl-1H-imidazol-2-yl)benzamide] results in increased expression of CEBPB mRNA (PMID 27188386)
- [NOG protein co-treated with mercuric bromide co-treated with the compound co-treated with 4-(5-benzo(1,3)dioxol-5-yl-4-pyridin-2-yl-1H-imidazol-2-yl)benzamide] results in increased expression of CEBPB mRNA (PMID 27188386)
- [NOG protein co-treated with methylmercuric chloride co-treated with the compound co-treated with 4-(5-benzo(1,3)dioxol-5-yl-4-pyridin-2-yl-1H-imidazol-2-yl)benzamide] results in increased expression of CEBPB mRNA (PMID 27188386)
- [NOG protein co-treated with Panobinostat co-treated with the compound co-treated with 4-(5-benzo(1,3)dioxol-5-yl-4-pyridin-2-yl-1H-imidazol-2-yl)benzamide] results in increased expression of CEBPB mRNA (PMID 27188386)
- [NOG protein co-treated with p-Chloromercuribenzoic Acid co-treated with the compound co-treated with 4-(5-benzo(1,3)dioxol-5-yl-4-pyridin-2-yl-1H-imidazol-2-yl)benzamide] results in increased expression of CEBPB mRNA (PMID 27188386)
- [NOG protein co-treated with Phenylmercuric Acetate co-treated with the compound co-treated with 4-(5-benzo(1,3)dioxol-5-yl-4-pyridin-2-yl-1H-imidazol-2-yl)benzamide] results in increased expression of CEBPB mRNA (PMID 27188386)
- [NOG protein co-treated with trichostatin A co-treated with the compound co-treated with 4-(5-benzo(1,3)dioxol-5-yl-4-pyridin-2-yl-1H-imidazol-2-yl)benzamide] results in increased expression of CEBPB mRNA (PMID 27188386)
- [NOG protein co-treated with Valproic Acid co-treated with the compound co-treated with 4-(5-benzo(1,3)dioxol-5-yl-4-pyridin-2-yl-1H-imidazol-2-yl)benzamide] results in increased expression of CEBPB mRNA (PMID 27188386)
- [NOG protein co-treated with mercuric bromide co-treated with the compound co-treated with 4-(5-benzo(1,3)dioxol-5-yl-4-pyridin-2-yl-1H-imidazol-2-yl)benzamide] results in increased expression of CEBPD mRNA (PMID 27188386)
- [NOG protein co-treated with Panobinostat co-treated with the compound co-treated with 4-(5-benzo(1,3)dioxol-5-yl-4-pyridin-2-yl-1H-imidazol-2-yl)benzamide] results in increased expression of CEBPD mRNA (PMID 27188386)
- [NOG protein co-treated with Phenylmercuric Acetate co-treated with the compound co-treated with 4-(5-benzo(1,3)dioxol-5-yl-4-pyridin-2-yl-1H-imidazol-2-yl)benzamide] results in increased expression of CEBPD mRNA (PMID 27188386)
- [NOG protein co-treated with trichostatin A co-treated with the compound co-treated with 4-(5-benzo(1,3)dioxol-5-yl-4-pyridin-2-yl-1H-imidazol-2-yl)benzamide] results in increased expression of CEBPD mRNA (PMID 27188386)
- [NOG protein co-treated with Valproic Acid co-treated with the compound co-treated with 4-(5-benzo(1,3)dioxol-5-yl-4-pyridin-2-yl-1H-imidazol-2-yl)benzamide] results in increased expression of CEBPD mRNA (PMID 27188386)
- [NOG protein co-treated with Vorinostat co-treated with the compound co-treated with 4-(5-benzo(1,3)dioxol-5-yl-4-pyridin-2-yl-1H-imidazol-2-yl)benzamide] results in increased expression of CEBPD mRNA (PMID 27188386)
- [NOG protein co-treated with entinostat co-treated with the compound co-treated with 4-(5-benzo(1,3)dioxol-5-yl-4-pyridin-2-yl-1H-imidazol-2-yl)benzamide] results in increased expression of CEBPZ mRNA (PMID 27188386)
- [NOG protein co-treated with Phenylmercuric Acetate co-treated with the compound co-treated with 4-(5-benzo(1,3)dioxol-5-yl-4-pyridin-2-yl-1H-imidazol-2-yl)benzamide] results in decreased expression of CECR2 mRNA (PMID 27188386)
- [NOG protein co-treated with trichostatin A co-treated with the compound co-treated with 4-(5-benzo(1,3)dioxol-5-yl-4-pyridin-2-yl-1H-imidazol-2-yl)benzamide] results in decreased expression of CECR2 mRNA (PMID 27188386)
- [NOG protein co-treated with p-Chloromercuribenzoic Acid co-treated with the compound co-treated with 4-(5-benzo(1,3)dioxol-5-yl-4-pyridin-2-yl-1H-imidazol-2-yl)benzamide] results in increased expression of CEL mRNA (PMID 27188386)
- [NOG protein co-treated with Phenylmercuric Acetate co-treated with the compound co-treated with 4-(5-benzo(1,3)dioxol-5-yl-4-pyridin-2-yl-1H-imidazol-2-yl)benzamide] results in increased expression of CEL mRNA (PMID 27188386)
- [NOG protein co-treated with entinostat co-treated with the compound co-treated with 4-(5-benzo(1,3)dioxol-5-yl-4-pyridin-2-yl-1H-imidazol-2-yl)benzamide] results in decreased expression of CELF2 mRNA (PMID 27188386)
- [NOG protein co-treated with trichostatin A co-treated with the compound co-treated with 4-(5-benzo(1,3)dioxol-5-yl-4-pyridin-2-yl-1H-imidazol-2-yl)benzamide] results in increased expression of CELF2 mRNA (PMID 27188386)
- [NOG protein co-treated with Valproic Acid co-treated with the compound co-treated with 4-(5-benzo(1,3)dioxol-5-yl-4-pyridin-2-yl-1H-imidazol-2-yl)benzamide] results in increased expression of CELF2 mRNA (PMID 27188386)
- [NOG protein co-treated with Vorinostat co-treated with the compound co-treated with 4-(5-benzo(1,3)dioxol-5-yl-4-pyridin-2-yl-1H-imidazol-2-yl)benzamide] results in decreased expression of CELF2-AS1 mRNA (PMID 27188386)
- [NOG protein co-treated with Valproic Acid co-treated with the compound co-treated with 4-(5-benzo(1,3)dioxol-5-yl-4-pyridin-2-yl-1H-imidazol-2-yl)benzamide] results in increased expression of CELF4 mRNA (PMID 27188386)
- [NOG protein co-treated with mercuric bromide co-treated with the compound co-treated with 4-(5-benzo(1,3)dioxol-5-yl-4-pyridin-2-yl-1H-imidazol-2-yl)benzamide] results in decreased expression of CELF5 mRNA (PMID 27188386)
- [NOG protein co-treated with Panobinostat co-treated with the compound co-treated with 4-(5-benzo(1,3)dioxol-5-yl-4-pyridin-2-yl-1H-imidazol-2-yl)benzamide] results in decreased expression of CELF5 mRNA (PMID 27188386)
- [NOG protein co-treated with p-Chloromercuribenzoic Acid co-treated with the compound co-treated with 4-(5-benzo(1,3)dioxol-5-yl-4-pyridin-2-yl-1H-imidazol-2-yl)benzamide] results in decreased expression of CELF5 mRNA (PMID 27188386)
- [NOG protein co-treated with Phenylmercuric Acetate co-treated with the compound co-treated with 4-(5-benzo(1,3)dioxol-5-yl-4-pyridin-2-yl-1H-imidazol-2-yl)benzamide] results in decreased expression of CELF5 mRNA (PMID 27188386)
- [NOG protein co-treated with trichostatin A co-treated with the compound co-treated with 4-(5-benzo(1,3)dioxol-5-yl-4-pyridin-2-yl-1H-imidazol-2-yl)benzamide] results in decreased expression of CELF5 mRNA (PMID 27188386)
- [NOG protein co-treated with Phenylmercuric Acetate co-treated with the compound co-treated with 4-(5-benzo(1,3)dioxol-5-yl-4-pyridin-2-yl-1H-imidazol-2-yl)benzamide] results in decreased expression of CELSR2 mRNA (PMID 27188386)
- [NOG protein co-treated with Phenylmercuric Acetate co-treated with the compound co-treated with 4-(5-benzo(1,3)dioxol-5-yl-4-pyridin-2-yl-1H-imidazol-2-yl)benzamide] results in decreased expression of CELSR3 mRNA (PMID 27188386)
- [NOG protein co-treated with Phenylmercuric Acetate co-treated with the compound co-treated with 4-(5-benzo(1,3)dioxol-5-yl-4-pyridin-2-yl-1H-imidazol-2-yl)benzamide] results in decreased expression of CEMIP2 mRNA (PMID 27188386)
- [NOG protein co-treated with trichostatin A co-treated with the compound co-treated with 4-(5-benzo(1,3)dioxol-5-yl-4-pyridin-2-yl-1H-imidazol-2-yl)benzamide] results in decreased expression of CEMIP2 mRNA (PMID 27188386)
- [NOG protein co-treated with Valproic Acid co-treated with the compound co-treated with 4-(5-benzo(1,3)dioxol-5-yl-4-pyridin-2-yl-1H-imidazol-2-yl)benzamide] results in decreased expression of CEMIP2 mRNA (PMID 27188386)
- [NOG protein co-treated with Vorinostat co-treated with the compound co-treated with 4-(5-benzo(1,3)dioxol-5-yl-4-pyridin-2-yl-1H-imidazol-2-yl)benzamide] results in decreased expression of CEMIP2 mRNA (PMID 27188386)
- [NOG protein co-treated with Phenylmercuric Acetate co-treated with the compound co-treated with 4-(5-benzo(1,3)dioxol-5-yl-4-pyridin-2-yl-1H-imidazol-2-yl)benzamide] results in increased expression of CENATAC mRNA (PMID 27188386)
- [NOG protein co-treated with Phenylmercuric Acetate co-treated with the compound co-treated with 4-(5-benzo(1,3)dioxol-5-yl-4-pyridin-2-yl-1H-imidazol-2-yl)benzamide] results in decreased expression of CENPA mRNA (PMID 27188386)
- [NOG protein co-treated with Phenylmercuric Acetate co-treated with the compound co-treated with 4-(5-benzo(1,3)dioxol-5-yl-4-pyridin-2-yl-1H-imidazol-2-yl)benzamide] results in decreased expression of CENPF mRNA (PMID 27188386)
- [NOG protein co-treated with Phenylmercuric Acetate co-treated with the compound co-treated with 4-(5-benzo(1,3)dioxol-5-yl-4-pyridin-2-yl-1H-imidazol-2-yl)benzamide] results in decreased expression of CENPH mRNA (PMID 27188386)
- [NOG protein co-treated with trichostatin A co-treated with the compound co-treated with 4-(5-benzo(1,3)dioxol-5-yl-4-pyridin-2-yl-1H-imidazol-2-yl)benzamide] results in decreased expression of CENPH mRNA (PMID 27188386)
- [NOG protein co-treated with trichostatin A co-treated with the compound co-treated with 4-(5-benzo(1,3)dioxol-5-yl-4-pyridin-2-yl-1H-imidazol-2-yl)benzamide] results in decreased expression of CENPQ mRNA (PMID 27188386)
- [NOG protein co-treated with trichostatin A co-treated with the compound co-treated with 4-(5-benzo(1,3)dioxol-5-yl-4-pyridin-2-yl-1H-imidazol-2-yl)benzamide] results in decreased expression of CENPU mRNA (PMID 27188386)
- [NOG protein co-treated with entinostat co-treated with the compound co-treated with 4-(5-benzo(1,3)dioxol-5-yl-4-pyridin-2-yl-1H-imidazol-2-yl)benzamide] results in decreased expression of CENPV mRNA (PMID 27188386)
- [NOG protein co-treated with Phenylmercuric Acetate co-treated with the compound co-treated with 4-(5-benzo(1,3)dioxol-5-yl-4-pyridin-2-yl-1H-imidazol-2-yl)benzamide] results in decreased expression of CENPV mRNA (PMID 27188386)
- [NOG protein co-treated with trichostatin A co-treated with the compound co-treated with 4-(5-benzo(1,3)dioxol-5-yl-4-pyridin-2-yl-1H-imidazol-2-yl)benzamide] results in decreased expression of CENPV mRNA (PMID 27188386)
- [NOG protein co-treated with Valproic Acid co-treated with the compound co-treated with 4-(5-benzo(1,3)dioxol-5-yl-4-pyridin-2-yl-1H-imidazol-2-yl)benzamide] results in decreased expression of CENPV mRNA (PMID 27188386)
- [NOG protein co-treated with Valproic Acid co-treated with the compound co-treated with 4-(5-benzo(1,3)dioxol-5-yl-4-pyridin-2-yl-1H-imidazol-2-yl)benzamide] results in increased expression of CENPW mRNA (PMID 27188386)
- [NOG protein co-treated with entinostat co-treated with the compound co-treated with 4-(5-benzo(1,3)dioxol-5-yl-4-pyridin-2-yl-1H-imidazol-2-yl)benzamide] results in decreased expression of CEP112 mRNA (PMID 27188386)
- [NOG protein co-treated with trichostatin A co-treated with the compound co-treated with 4-(5-benzo(1,3)dioxol-5-yl-4-pyridin-2-yl-1H-imidazol-2-yl)benzamide] results in decreased expression of CEP112 mRNA (PMID 27188386)
- [NOG protein co-treated with entinostat co-treated with the compound co-treated with 4-(5-benzo(1,3)dioxol-5-yl-4-pyridin-2-yl-1H-imidazol-2-yl)benzamide] results in decreased expression of CEP120 mRNA (PMID 27188386)
- [NOG protein co-treated with belinostat co-treated with the compound co-treated with 4-(5-benzo(1,3)dioxol-5-yl-4-pyridin-2-yl-1H-imidazol-2-yl)benzamide] results in increased expression of CEP126 mRNA (PMID 27188386)
- [NOG protein co-treated with trichostatin A co-treated with the compound co-treated with 4-(5-benzo(1,3)dioxol-5-yl-4-pyridin-2-yl-1H-imidazol-2-yl)benzamide] results in increased expression of CEP126 mRNA (PMID 27188386)
- [NOG protein co-treated with Valproic Acid co-treated with the compound co-treated with 4-(5-benzo(1,3)dioxol-5-yl-4-pyridin-2-yl-1H-imidazol-2-yl)benzamide] results in increased expression of CEP126 mRNA (PMID 27188386)
- [NOG protein co-treated with Vorinostat co-treated with the compound co-treated with 4-(5-benzo(1,3)dioxol-5-yl-4-pyridin-2-yl-1H-imidazol-2-yl)benzamide] results in increased expression of CEP126 mRNA (PMID 27188386)
- [NOG protein co-treated with Mercuric Chloride co-treated with the compound co-treated with 4-(5-benzo(1,3)dioxol-5-yl-4-pyridin-2-yl-1H-imidazol-2-yl)benzamide] results in increased expression of CEP128 mRNA (PMID 27188386)
- [NOG protein co-treated with trichostatin A co-treated with the compound co-treated with 4-(5-benzo(1,3)dioxol-5-yl-4-pyridin-2-yl-1H-imidazol-2-yl)benzamide] results in increased expression of CEP15 mRNA (PMID 27188386)
- [NOG protein co-treated with Valproic Acid co-treated with the compound co-treated with 4-(5-benzo(1,3)dioxol-5-yl-4-pyridin-2-yl-1H-imidazol-2-yl)benzamide] results in increased expression of CEP15 mRNA (PMID 27188386)
- [NOG protein co-treated with p-Chloromercuribenzoic Acid co-treated with the compound co-treated with 4-(5-benzo(1,3)dioxol-5-yl-4-pyridin-2-yl-1H-imidazol-2-yl)benzamide] results in decreased expression of CEP19 mRNA (PMID 27188386)
- [NOG protein co-treated with trichostatin A co-treated with the compound co-treated with 4-(5-benzo(1,3)dioxol-5-yl-4-pyridin-2-yl-1H-imidazol-2-yl)benzamide] results in decreased expression of CEP350 mRNA (PMID 27188386)
- [NOG protein co-treated with Valproic Acid co-treated with the compound co-treated with 4-(5-benzo(1,3)dioxol-5-yl-4-pyridin-2-yl-1H-imidazol-2-yl)benzamide] results in increased expression of CEP44 mRNA (PMID 27188386)
- [NOG protein co-treated with trichostatin A co-treated with the compound co-treated with 4-(5-benzo(1,3)dioxol-5-yl-4-pyridin-2-yl-1H-imidazol-2-yl)benzamide] results in decreased expression of CEP57 mRNA (PMID 27188386)
- [NOG protein co-treated with Phenylmercuric Acetate co-treated with the compound co-treated with 4-(5-benzo(1,3)dioxol-5-yl-4-pyridin-2-yl-1H-imidazol-2-yl)benzamide] results in decreased expression of CEP57L1 mRNA (PMID 27188386)
- [NOG protein co-treated with trichostatin A co-treated with the compound co-treated with 4-(5-benzo(1,3)dioxol-5-yl-4-pyridin-2-yl-1H-imidazol-2-yl)benzamide] results in decreased expression of CEP68 mRNA (PMID 27188386)
- [NOG protein co-treated with Valproic Acid co-treated with the compound co-treated with 4-(5-benzo(1,3)dioxol-5-yl-4-pyridin-2-yl-1H-imidazol-2-yl)benzamide] results in decreased expression of CEP68 mRNA (PMID 27188386)
- [NOG protein co-treated with entinostat co-treated with the compound co-treated with 4-(5-benzo(1,3)dioxol-5-yl-4-pyridin-2-yl-1H-imidazol-2-yl)benzamide] results in decreased expression of CEP70 mRNA (PMID 27188386)
- [NOG protein co-treated with Phenylmercuric Acetate co-treated with the compound co-treated with 4-(5-benzo(1,3)dioxol-5-yl-4-pyridin-2-yl-1H-imidazol-2-yl)benzamide] results in decreased expression of CEP70 mRNA (PMID 27188386)
- [NOG protein co-treated with trichostatin A co-treated with the compound co-treated with 4-(5-benzo(1,3)dioxol-5-yl-4-pyridin-2-yl-1H-imidazol-2-yl)benzamide] results in decreased expression of CEP70 mRNA (PMID 27188386)
- [NOG protein co-treated with Valproic Acid co-treated with the compound co-treated with 4-(5-benzo(1,3)dioxol-5-yl-4-pyridin-2-yl-1H-imidazol-2-yl)benzamide] results in decreased expression of CEP70 mRNA (PMID 27188386)
- [NOG protein co-treated with p-Chloromercuribenzoic Acid co-treated with the compound co-treated with 4-(5-benzo(1,3)dioxol-5-yl-4-pyridin-2-yl-1H-imidazol-2-yl)benzamide] results in decreased expression of CEP83 mRNA (PMID 27188386)
- [NOG protein co-treated with Phenylmercuric Acetate co-treated with the compound co-treated with 4-(5-benzo(1,3)dioxol-5-yl-4-pyridin-2-yl-1H-imidazol-2-yl)benzamide] results in decreased expression of CEP83 mRNA (PMID 27188386)
- [NOG protein co-treated with belinostat co-treated with the compound co-treated with 4-(5-benzo(1,3)dioxol-5-yl-4-pyridin-2-yl-1H-imidazol-2-yl)benzamide] results in increased expression of CEP85L mRNA (PMID 27188386)
- [NOG protein co-treated with entinostat co-treated with the compound co-treated with 4-(5-benzo(1,3)dioxol-5-yl-4-pyridin-2-yl-1H-imidazol-2-yl)benzamide] results in increased expression of CEP85L mRNA (PMID 27188386)
- [NOG protein co-treated with mercuric bromide co-treated with the compound co-treated with 4-(5-benzo(1,3)dioxol-5-yl-4-pyridin-2-yl-1H-imidazol-2-yl)benzamide] results in increased expression of CEP85L mRNA (PMID 27188386)
- [NOG protein co-treated with methylmercuric chloride co-treated with the compound co-treated with 4-(5-benzo(1,3)dioxol-5-yl-4-pyridin-2-yl-1H-imidazol-2-yl)benzamide] results in increased expression of CEP85L mRNA (PMID 27188386)
- [NOG protein co-treated with Panobinostat co-treated with the compound co-treated with 4-(5-benzo(1,3)dioxol-5-yl-4-pyridin-2-yl-1H-imidazol-2-yl)benzamide] results in increased expression of CEP85L mRNA (PMID 27188386)
- [NOG protein co-treated with p-Chloromercuribenzoic Acid co-treated with the compound co-treated with 4-(5-benzo(1,3)dioxol-5-yl-4-pyridin-2-yl-1H-imidazol-2-yl)benzamide] results in increased expression of CEP85L mRNA (PMID 27188386)
- [NOG protein co-treated with Phenylmercuric Acetate co-treated with the compound co-treated with 4-(5-benzo(1,3)dioxol-5-yl-4-pyridin-2-yl-1H-imidazol-2-yl)benzamide] results in increased expression of CEP85L mRNA (PMID 27188386)
- [NOG protein co-treated with trichostatin A co-treated with the compound co-treated with 4-(5-benzo(1,3)dioxol-5-yl-4-pyridin-2-yl-1H-imidazol-2-yl)benzamide] results in increased expression of CEP85L mRNA (PMID 27188386)
- [NOG protein co-treated with Valproic Acid co-treated with the compound co-treated with 4-(5-benzo(1,3)dioxol-5-yl-4-pyridin-2-yl-1H-imidazol-2-yl)benzamide] results in increased expression of CEP85L mRNA (PMID 27188386)
- [NOG protein co-treated with Vorinostat co-treated with the compound co-treated with 4-(5-benzo(1,3)dioxol-5-yl-4-pyridin-2-yl-1H-imidazol-2-yl)benzamide] results in increased expression of CEP85L mRNA (PMID 27188386)
- [NOG protein co-treated with trichostatin A co-treated with the compound co-treated with 4-(5-benzo(1,3)dioxol-5-yl-4-pyridin-2-yl-1H-imidazol-2-yl)benzamide] results in decreased expression of CEP89 mRNA (PMID 27188386)
- [NOG protein co-treated with trichostatin A co-treated with the compound co-treated with 4-(5-benzo(1,3)dioxol-5-yl-4-pyridin-2-yl-1H-imidazol-2-yl)benzamide] results in decreased expression of CERK mRNA (PMID 27188386)
- [NOG protein co-treated with Valproic Acid co-treated with the compound co-treated with 4-(5-benzo(1,3)dioxol-5-yl-4-pyridin-2-yl-1H-imidazol-2-yl)benzamide] results in decreased expression of CERK mRNA (PMID 27188386)
- [NOG protein co-treated with Vorinostat co-treated with the compound co-treated with 4-(5-benzo(1,3)dioxol-5-yl-4-pyridin-2-yl-1H-imidazol-2-yl)benzamide] results in increased expression of CERS3 mRNA (PMID 27188386)
- [NOG protein co-treated with Phenylmercuric Acetate co-treated with the compound co-treated with 4-(5-benzo(1,3)dioxol-5-yl-4-pyridin-2-yl-1H-imidazol-2-yl)benzamide] results in decreased expression of CFAP20DC mRNA (PMID 27188386)
- [NOG protein co-treated with Valproic Acid co-treated with the compound co-treated with 4-(5-benzo(1,3)dioxol-5-yl-4-pyridin-2-yl-1H-imidazol-2-yl)benzamide] results in increased expression of CFAP20DC mRNA (PMID 27188386)
- [NOG protein co-treated with Vorinostat co-treated with the compound co-treated with 4-(5-benzo(1,3)dioxol-5-yl-4-pyridin-2-yl-1H-imidazol-2-yl)benzamide] results in increased expression of CFAP20DC mRNA (PMID 27188386)
- [NOG protein co-treated with Phenylmercuric Acetate co-treated with the compound co-treated with 4-(5-benzo(1,3)dioxol-5-yl-4-pyridin-2-yl-1H-imidazol-2-yl)benzamide] results in decreased expression of CFAP210 mRNA (PMID 27188386)
- [NOG protein co-treated with mercuric bromide co-treated with the compound co-treated with 4-(5-benzo(1,3)dioxol-5-yl-4-pyridin-2-yl-1H-imidazol-2-yl)benzamide] results in decreased expression of CFAP263 mRNA (PMID 27188386)

Compound: dorsomorphin (MeSH C516138)
